UMP biosynthesis via de novo pathway in Kluyveromyces marxianus (Yeast) (Candida kefyr)

Class: Pyrimidine metabolism

Sub-pathway: orotate from (S)-dihydroorotate (quinone route)
Step 1 of 1: Dihydroorotate dehydrogenase (quinone), mitochondrial, gene URA9, UniProt Q6SZS6, EC 1.3.5.2
  (S)-dihydroorotate + a quinone = orotate + a quinol [RHEA:30187]
  Cofactors: FMN
  Location: Mitochondrion inner membrane; Single-pass membrane protein

Sub-pathway: UMP from orotate
Step 2 of 2: Orotidine 5'-phosphate decarboxylase, gene URA3, UniProt P41769, EC 4.1.1.23
  orotidine 5'-phosphate + H(+) = UMP + CO2 [RHEA:11596]
